Regulon: T-box(Ile) regulon
Species: Mycobacterium tuberculosis H37Rv
Database: RegPrecise 3
Biological process: Amino acid metabolism
Effector: Ile-tRNA
Regulator family: RF00230
Regulog: T-box(Ile) - Mycobacteriaceae
Regulator type: RNA regulatory element
Size: 1 genes in 1 operons
Method: comparative genomics reconstruction; positions are relative to the first gene's start codon

Regulated operons:
- ileS. Element: GAACGGCATCGATCC... at -230 (score 20.5). Genes: ileS (Rv1536): Isoleucyl-tRNA synthetase (EC 6.1.1.5).
